FigS4-Bright.ode (SBML model, repository matthiaskoenig/sbmlutils)

XPP model
This model was converted from XPP ode format to SBML using sbmlutils-0.1.5a6.
# XPP scripts for supplementary Figure S4B right of # Maex R, Grinevich VP, Grinevich V, Budygin E, Bencherif M, Gutkin B (2014) # Understanding the role a7 nicotinic receptors play in dopamine efflux # in nucleus accumbens. ACS Chemical Neuroscience 5, 1032-1040. # # Activation model of Figure 3B; varying the efficacy of TC-7020.
# Output is accumbal dopamine concentration in microM.
# Naming conventions # # V_ = membrane voltage of (neuron or neuron population) # R_ = release of (transmitter) # C_ = concentration of (transmitter) # I_ = membrane current of (channel or receptor) # P_ = presynatic membrane current of (receptor) # tau_ = time-constant of # tmin_ = minimum value of time-constant of # tmax_ = maximum value of time-constant of # inf_ = steady-state value of # act_ = level of activation of (receptor) # des_ = level of desensitisation of (receptor) # w_ = weight of # EC50_ = halfmax concentration of steady-state response # Ktau_ = halfmax concentration of time-constant # stim_ = stimulation by
# glu = glutamate or glu-ergic neuron (population) # dop = dopamine or dopamine-ergic neuron (population) # gab = gaba or gaba-ergic neuron (population) # ach = acetylcholine # nic = nicotine # a7 = alpha7-type nicACh receptor # a4b2 = alpha4-beta2-type nicACh receptor # bas = basal #
# Units # time seconds # concentration microMolar (nanoMolar in printed figures)
# Transfer functions (input-output) # sigmoid f(x) = 1/(1 + exp(-x)) # halfwave rectification hwr(x) = heav(x) * x # clipped at 0 and 1 clip(x) = (1 + (x-1) * (heav (1-x))) * heav(x) # Hill equation # Hill(x,K,n) = 1 / (1 + (K/x)^n) Hill(x,K,n) = x^n / (x^n + K^n) # competitive Hill ---THIS IS NEW and allows for competitive inhibition between up to three compounds --- compHill(x,y,z,wx,wy,wz,Kx,Ky,Kz,n) = \ (wx * x^n/(x^n + Kx^n * (1 + (y/Ky)^n + (z/Kz)^n))) + \ (wy * y^n/(y^n + Ky^n * (1 + (x/Kx)^n + (z/Kz)^n))) + \ (wz * z^n/(z^n + Kz^n * (1 + (x/Kx)^n + (y/Ky)^n))) # rectangular pulse rect_pulse(t,from,to,amp) = amp * (heav (t-from) - heav (t-to))
# THE MODEL (some of this code is based on Graupner & Gutkin)
# We now have two neuron populations sharing inputs from # glu neurons (mostly a7-driven) and through a4b2 receptors. # The parameter coefficients r and s specify the balance # between these inputs.
par s=0,r=0.7
# the dynamics of the dopaminergic neuron population V_dop
V_dop' = (-V_dop - I_gab + hwr (I_basDop + s*I_glu + r*I_b2)) / tau_Vdop
par tau_Vdop=0.02,I_basDop=0.1 aux aux_hwr=hwr (I_basDop + s*I_glu + r*I_b2)
# the dynamics of the gaba-ergic neuron population V_gab
V_gab' = (-V_gab + hwr ((1-s)*I_glu + (1-r)*I_b2)) / tau_Vgab
par tau_Vgab=0.02
# the (stationary) glutamatergic input I_glu to dopamine (and GABA) neurons
I_glu = w_glu * clip (V_glu + P_glu)
par w_glu=1,V_glu=0.1
# the (varying) gaba-ergic input I_gab to dopamine neurons
I_gab = w_gab * clip (V_gab + I_basGab)
aux auxI_gab=I_gab par w_gab=1.5 par I_basGab=-0.05 aux auxI_gab=I_gab
# the presynaptic facilitation of glu input to dopamine (and GABA) neurons
P_glu = P_a7
# the dynamics of presynaptic a7 receptors (same single variable for # glu inputs to dopamine cells in VTA and medium spiny neurons in striatum)
P_a7 = act_a7 * (1 - des_a7) aux auxP_a7=P_a7 aux auxact_a7=act_a7 aux auxsen_a7=1-des_a7
# /* activation of alpha7 */
act_a7' = (- act_a7 + inf_actA7) / tau_actA7
inf_actA7 = compHill(C_ach, C_nic, C_agA7, \ 1, w_actNicA7, w_actAgA7, \ EC50_A7ach, EC50_A7nic, EC50_A7ag, Hill_actA7)
par EC50_A7=80 par EC50_A7ach=68 par EC50_A7nic=13 par Hill_actA7=1.73 par EC50_A7ag=0.03 par w_actNicA7=0.8 par tau_actA7=0.005
# THIS IS THE PARAMETER VARIED IN THE FIGURE # par w_actAgA7=0.1 par w_actAgA7=0.3 # par w_actAgA7=1.0
# /* desensitisation of alpha7 */
des_a7' = (- des_a7 + inf_desA7) / tau_desA7
inf_desA7 = compHill( 0, C_nic, C_agA7, \ 1, 1, 1, \ 1, IC50_A7nic, IC50_A7ag, Hill_desA7)
par IC50_A7nic=1.3 par Hill_desA7=2
par IC50_A7ag=0.002
tau_desA7 = tmin_desA7 + \ tmax_desA7 * (1 - inf_desA7) aux aux_tdA7=tau_desA7
par tmin_desA7=0.05 par tmax_desA7=120
# the dynamics of somatic a4b2 receptors on the soma/dendrite of dopamine neurons
I_b2 = act_b2 * (1 - des_b2)
aux auxI_b2=I_b2 aux auxact_b2=act_b2 aux auxsen_b2=1-des_b2
# /* activation of alpha4beta2 */
act_b2' = (- act_b2 + inf_actB2) / tau_actB2
inf_actB2 = compHill(C_ach, C_nic, C_agB2, \ 1, w_actNicB2, w_actAgB2, \ EC50_B2ach, EC50_B2nic, EC50_B2ag, Hill_actB2)
par EC50_actB2=30 par EC50_B2ach=30 par EC50_B2ag=30 par EC50_B2nic=0.23 par Hill_actB2=1.05 par w_actNicB2=2 par w_actAgB2=1 par tau_actB2=0.005
# /* desensitisation */
des_b2' = (- des_b2 + inf_desB2) / tau_desB2
inf_desB2 = Hill (C_nic + C_agB2, EC50_desB2, Hill_desB2)
tau_desB2 = tmin_desB2 + \ tmax_desB2 * Hill (Ktau_desB2, C_nic + C_agB2, Htau_desB2)
aux aux_tdB2=tau_desB2
par EC50_desB2=0.061 par Hill_desB2=0.5 par tmin_desB2=0.5 par tmax_desB2=600 par Ktau_desB2=0.11 par Htau_desB2=3
# the dynamics of dopamine release AND RE-UPTAKE # This is a bit complicated because for a fair comparison, all dopamine levels # are normalized to the same fixed baseline (about 50 nanoMolar). Hence we assume # that homeostatic mechanisms are at work that keep the baseline fixed under variable # parameter conditions (mostly varying cholinergic tones).
R_dop' = (C_basDop * (1 + (V_dop-ss_Vdop) / ss_Vdop) - R_dop) / tau_Rdop - R_dop * Vmax_Rdop / (R_dop + EC50_Rdop)
par tau_Rdop=0.2,P_a7bas=0.01 par C_basDop=0.1 # the following values are from Chen and Budygin 2007 par Vmax_Rdop=1.3 par EC50_Rdop=0.2
# the physiological (ach) and pharmacological (nic, specific a7 and a4b2 agonists) stimuli
# /* acetylcoline */ par C_ach=0
# /* nicotine */ stim_nic = bas_nic + rect_pulse (t, 66, 67, dose_Nic)
par dose_nic=1
# we now simulate an alpha function as a second-order ode # the alpha-function is area normalized # to calculate its peak, take amplitude and divide by 10*e
C_nic_nic' = (-C_nic_nic + stim_nic)/tau1_nic C_nic' = (-C_nic + C_nic_nic)/tau2_nic
par tau1_nic=10,tau2_nic=10,bas_nic=0
# /* alpha7 agonist */
stim_a7 = rect_pulse (t, 36, 37, dose_Aga7)
par dose_Aga7=0.5
C_agA7A7' = (-C_agA7A7 + stim_a7) / tau1_agA7 C_agA7' = (-C_agA7 + C_agA7A7) / tau2_agA7
par tau1_agA7=10,tau2_agA7=100
# /* alpha4 beta2 agonist */
stim_b2 = rect_pulse (t, 60, 61, 0) C_agB2' = (-C_agB2 + stim_b2) / tau_agB2
par tau_agB2=10
# /* calculating the steady-states (in reverse order) */ ss_Ib2 = compHill( C_ach, 0, 0, \ 1, w_actNicB2, w_actAgB2, \ EC50_B2ach, EC50_B2nic, EC50_B2ag, Hill_actB2) ss_Pa7 = compHill( C_ach, 0, 0, \ 1, w_actNicA7, w_actAgA7, \ EC50_A7ach, EC50_A7nic, EC50_A7ag, Hill_actA7) ss_Pglu = ss_Pa7 ss_Iglu = w_glu * clip (V_glu + ss_Pglu) ss_Vgab = hwr ((1-s)*ss_Iglu + (1-r)*ss_Ib2) ss_Igab = w_gab * clip (ss_Vgab + I_basGab) ss_Vdop = - ss_Igab + hwr (I_basDop + s*ss_Iglu + r*ss_Ib2) # aux auxss_Vdop=ss_Vdop
# the initial conditions act_a7(0)=0 des_a7(0)=0 act_b2(0)=0 des_b2(0)=0 V_dop(0)=0 V_gab(0)=0 C_nic(0)=bas_nic C_nic_nic(0)=bas_nic
# the numerical parameters @ MAXSTOR=500000 @ BOUNDS=1e+8 @ DT=0.005 @ TOTAL=150 @ xlo=20 @ xhi=120 @ ylo=0 @ yhi=0.12 @ METHOD=rk @ NJMP=20 @ YP=r_dop done
This file has been produced by sbmlutils.
Copyright © 2017 Matthias Koenig
Redistribution and use of any part of this model, with or without modification, are permitted provided that the following conditions are met:
Redistributions of this SBML file must retain the above copyright notice, this list of conditions and the following disclaimer.
Redistributions in a different form must reproduce the above copyright notice, this list of conditions and the following disclaimer in the documentation and/or other materials provided with the distribution.


Rules and equations
- d(v_dop)/dt = (-v_dop - i_gab + hwr(i_basdop + s * i_glu + r * i_b2)) / tau_vdop
- d(v_gab)/dt = (-v_gab + hwr((1 - s) * i_glu + (1 - r) * i_b2)) / tau_vgab
- d(act_a7)/dt = (-act_a7 + inf_acta7) / tau_acta7
- d(des_a7)/dt = (-des_a7 + inf_desa7) / tau_desa7
- d(act_b2)/dt = (-act_b2 + inf_actb2) / tau_actb2
- d(des_b2)/dt = (-des_b2 + inf_desb2) / tau_desb2
- d(r_dop)/dt = (c_basdop * (1 + (v_dop - ss_vdop) / ss_vdop) - r_dop) / tau_rdop - r_dop * vmax_rdop / (r_dop + ec50_rdop)
- d(c_nic_nic)/dt = (-c_nic_nic + stim_nic) / tau1_nic
- d(c_nic)/dt = (-c_nic + c_nic_nic) / tau2_nic
- d(c_aga7a7)/dt = (-c_aga7a7 + stim_a7) / tau1_aga7
- d(c_aga7)/dt = (-c_aga7 + c_aga7a7) / tau2_aga7
- d(c_agb2)/dt = (-c_agb2 + stim_b2) / tau_agb2
- aux_hwr = hwr(i_basdop + s * i_glu + r * i_b2)
- i_glu = w_glu * clip(v_glu + p_glu)
- i_gab = w_gab * clip(v_gab + i_basgab)
- auxi_gab = i_gab
- p_glu = p_a7
- p_a7 = act_a7 * (1 - des_a7)
- auxp_a7 = p_a7
- auxact_a7 = act_a7
- auxsen_a7 = 1 - des_a7
- inf_acta7 = comphill(c_ach, c_nic, c_aga7, 1, w_actnica7, w_actaga7, ec50_a7ach, ec50_a7nic, ec50_a7ag, hill_acta7)
- inf_desa7 = comphill(0, c_nic, c_aga7, 1, 1, 1, 1, ic50_a7nic, ic50_a7ag, hill_desa7)
- tau_desa7 = tmin_desa7 + tmax_desa7 * (1 - inf_desa7)
- aux_tda7 = tau_desa7
- i_b2 = act_b2 * (1 - des_b2)
- auxi_b2 = i_b2
- auxact_b2 = act_b2
- auxsen_b2 = 1 - des_b2
- inf_actb2 = comphill(c_ach, c_nic, c_agb2, 1, w_actnicb2, w_actagb2, ec50_b2ach, ec50_b2nic, ec50_b2ag, hill_actb2)
- inf_desb2 = hill(c_nic + c_agb2, ec50_desb2, hill_desb2)
- tau_desb2 = tmin_desb2 + tmax_desb2 * hill(ktau_desb2, c_nic + c_agb2, htau_desb2)
- aux_tdb2 = tau_desb2
- stim_nic = bas_nic + rect_pulse(t, 66, 67, dose_nic)
- stim_a7 = rect_pulse(t, 36, 37, dose_aga7)
- stim_b2 = rect_pulse(t, 60, 61, 0)
- ss_ib2 = comphill(c_ach, 0, 0, 1, w_actnicb2, w_actagb2, ec50_b2ach, ec50_b2nic, ec50_b2ag, hill_actb2)
- ss_pa7 = comphill(c_ach, 0, 0, 1, w_actnica7, w_actaga7, ec50_a7ach, ec50_a7nic, ec50_a7ag, hill_acta7)
- ss_pglu = ss_pa7
- ss_iglu = w_glu * clip(v_glu + ss_pglu)
- ss_vgab = hwr((1 - s) * ss_iglu + (1 - r) * ss_ib2)
- ss_igab = w_gab * clip(ss_vgab + i_basgab)
- ss_vdop = -ss_igab + hwr(i_basdop + s * ss_iglu + r * ss_ib2)
- t = time

Functions
- max(x, y) = {x if x > y; otherwise y}
- min(x, y) = {x if x < y; otherwise y}
- heav(x) = {0 if x < 0; 0.5 if x = 0; 1 if x > 0; otherwise 0}
- mod(x, y) = {x - y * ceiling(x / y) if x < 0 xor y < 0; otherwise x - y * floor(x / y)}
- f(x) = 1 / (1 + exp(-x))
- hwr(x) = heav(x) * x
- clip(x) = (1 + (x - 1) * heav(1 - x)) * heav(x)
- hill(x, k, n) = x^n / (x^n + k^n)
- comphill(x, y, z, wx, wy, wz, kx, ky, kz, n) = wx * x^n / (x^n + kx^n * (1 + (y / ky)^n + (z / kz)^n)) + wy * y^n / (y^n + ky^n * (1 + (x / kx)^n + (z / kz)^n)) + wz * z^n / (z^n + kz^n * (1 + (x / kx)^n + (y / ky)^n))
- rect_pulse(t, from, to, amp) = amp * (heav(t - from) - heav(t - to))

Parameters
s (s = 0) = 0; r (r = 0.7) = 0.7; tau_vdop (tau_vdop = 0.02) = 0.02; i_basdop (i_basdop = 0.1) = 0.1; tau_vgab (tau_vgab = 0.02) = 0.02; w_glu (w_glu = 1) = 1; v_glu (v_glu = 0.1) = 0.1; w_gab (w_gab = 1.5) = 1.5; i_basgab (i_basgab = -0.05) = -0.05; ec50_a7 (ec50_a7 = 80) = 80; ec50_a7ach (ec50_a7ach = 68) = 68; ec50_a7nic (ec50_a7nic = 13) = 13
hill_acta7 (hill_acta7 = 1.73) = 1.73; ec50_a7ag (ec50_a7ag = 0.03) = 0.03; w_actnica7 (w_actnica7 = 0.8) = 0.8; tau_acta7 (tau_acta7 = 0.005) = 0.005; w_actaga7 (w_actaga7 = 0.3) = 0.3; ic50_a7nic (ic50_a7nic = 1.3) = 1.3; hill_desa7 (hill_desa7 = 2) = 2; ic50_a7ag (ic50_a7ag = 0.002) = 0.002; tmin_desa7 (tmin_desa7 = 0.05) = 0.05; tmax_desa7 (tmax_desa7 = 120) = 120; ec50_actb2 (ec50_actb2 = 30) = 30; ec50_b2ach (ec50_b2ach = 30) = 30
ec50_b2ag (ec50_b2ag = 30) = 30; ec50_b2nic (ec50_b2nic = 0.23) = 0.23; hill_actb2 (hill_actb2 = 1.05) = 1.05; w_actnicb2 (w_actnicb2 = 2) = 2; w_actagb2 (w_actagb2 = 1) = 1; tau_actb2 (tau_actb2 = 0.005) = 0.005; ec50_desb2 (ec50_desb2 = 0.061) = 0.061; hill_desb2 (hill_desb2 = 0.5) = 0.5; tmin_desb2 (tmin_desb2 = 0.5) = 0.5; tmax_desb2 (tmax_desb2 = 600) = 600; ktau_desb2 (ktau_desb2 = 0.11) = 0.11; htau_desb2 (htau_desb2 = 3) = 3
tau_rdop (tau_rdop = 0.2) = 0.2; p_a7bas (p_a7bas = 0.01) = 0.01; c_basdop (c_basdop = 0.1) = 0.1; vmax_rdop (vmax_rdop = 1.3) = 1.3; ec50_rdop (ec50_rdop = 0.2) = 0.2; c_ach (c_ach = 0) = 0; dose_nic (dose_nic = 1) = 1; tau1_nic (tau1_nic = 10) = 10; tau2_nic (tau2_nic = 10) = 10; bas_nic (bas_nic = 0) = 0; dose_aga7 (dose_aga7 = 0.5) = 0.5; tau1_aga7 (tau1_aga7 = 10) = 10
tau2_aga7 (tau2_aga7 = 100) = 100; tau_agb2 (tau_agb2 = 10) = 10; act_a7 (act_a7 = 0) = 0; des_a7 (des_a7 = 0) = 0; act_b2 (act_b2 = 0) = 0; des_b2 (des_b2 = 0) = 0; v_dop (v_dop = 0) = 0; v_gab (v_gab = 0) = 0; c_nic = 0; c_nic_nic = 0; r_dop = 0; c_aga7a7 = 0
c_aga7 = 0; c_agb2 = 0

Initial assignments
- c_nic = bas_nic
- c_nic_nic = bas_nic